Reaction: 6-deoxy-6-sulfo-D-fructose transaldolase
KEGG reaction R12731

## Equation
6-Deoxy-6-sulfo-D-fructose + D-Glyceraldehyde 3-phosphate <=> (2S)-3-Sulfolactaldehyde + beta-D-Fructose 6-phosphate

## Compounds
  D-Glyceraldehyde 3-phosphate (C00118, C3H7O6P)
  beta-D-Fructose 6-phosphate (C05345, C6H13O9P)
  6-Deoxy-6-sulfo-D-fructose (C20830, C6H12O8S)
  (2S)-3-Sulfolactaldehyde (C21181, C3H6O5S)

## Substrate-product pairs
  D-Glyceraldehyde 3-phosphate / beta-D-Fructose 6-phosphate (RC00439)
  6-Deoxy-6-sulfo-D-fructose / (2S)-3-Sulfolactaldehyde (RC00439)

## Pathways
  Sulfoquinovose metabolism (map00566)

## Enzymes
  6-deoxy-6-sulfo-D-fructose transaldolase (EC 2.2.1.14)

## Orthologs
  6-deoxy-6-sulfo-D-fructose transaldolase (sftT, K00617)
